deacetyl-lanatoside C (cpd45661) in ModelSEED biochemistry

formula C47H74O19, charge 0, mass 943.09; SMILES C[C@H]1O[C@@H](O[C@H]2CC[C@@]3(C)[C@H](CC[C@@H]4[C@@H]3C[C@@H](O)[C@]3(C)[C@@H](C5=CC(=O)OC5)CC[C@]43O)C2)C[C@H](O)[C@@H]1O[C@H]1C[C@H](O)[C@H](O[C@H]2C[C@H](O)[C@H](O[C@@H]3O[C@H](CO)[C@@H](O)[C@H](O)[C@H]3O)[C@@H](C)O2)[C@@H](C)O1; InChIKey OBATZBGFDSVCJD-LALPQLPRSA-N

MetaCyc CPD-22611

Formed in:
- O2 + Reduced flavin + purpurea glycoside A <=> H2O + H+ + Flavin + deacetyl-lanatoside C (rxn58042)
Consumed in:
- Acetyl-CoA + deacetyl-lanatoside C <=> CoA + lanatoside C (rxn60340)